Text mining of the figure suggests these Homo sapiens genes: C2, CSH2, PTEN, TSC2, TSC1

Caption: Schematic diagrams showing the mutational status of the PIK3CA gene and hyperactivating mechanism of the PI3K-AKT-mTOR signaling pathway. a. PIK3CA genetic structure and frequent oncogenic mutations identified in the TCGA database. b. Schematic illustrating the mechanism by which mutated PIK3CA hyperactivates the PI3K-AKT-mTOR pathway. The PI3K-AKT-mTOR pathway schema was credited to the drawing platform (https://www.biorender.com/)
Paper: Understanding PI3K/Akt/mTOR signaling in squamous cell carcinoma: mutated PIK3CA as an example. Shutao Zheng, et al. Mol Biomed. 2024 Dec;5:13. PMC11016524, F2
Pathway figure: Understanding PI3K/Akt/mTOR signaling in squamous cell carcinoma: mutated PIK3CA as an example
